MNXR204627: reaction in the MetaNetX namespace

Reaction: Donepezil Metabolite M12 [side 1] + H(+) [side 1] + ADP [side 1] + phosphate [side 1] = Donepezil Metabolite M12 [side 2] + ATP [side 1] + H2O [side 1]
Mass and charge balanced. Transport between compartments.
Compounds:
- Donepezil Metabolite M12 (MNXM1560598; vmhM:dnpz_m12), C29H35NO9, charge 0, SMILES COC1=C(O[C@@H]2O[C@H](C(=O)O)[C@@H](O)[C@H](O)[C@H]2O)C=C2CC(CC3CCN(CC4=CC=CC=C4)CC3)C(=O)C2=C1
- H(+) (MNXM1; mnx:PROTON), H, charge 1, SMILES [H+]
- ADP (MNXM40333; chebi:456216), C10H12N5O10P2, charge -3, SMILES NC1=NC=NC2=C1N=CN2[C@@H]1O[C@H](COP(=O)([O-])OP(=O)([O-])[O-])[C@@H](O)[C@H]1O
- phosphate (MNXM9; chebi:43474), HO4P, charge -2, SMILES [H]OP(=O)([O-])[O-]
- ATP (MNXM3; chebi:30616), C10H12N5O13P3, charge -4, SMILES NC1=NC=NC2=C1N=CN2[C@@H]1O[C@H](COP(=O)([O-])OP(=O)([O-])OP(=O)([O-])[O-])[C@@H](O)[C@H]1O
- H2O (WATER; mnx:WATER), H2O, charge 0, SMILES [H]O[H]

The same reaction in each source database:
- VMH DNPZ_M12abc: Water [cytosol] + ATP [cytosol] + Donepezil Metabolite M12 [extracellular] => h [cytosol] + ADP [cytosol] + hydrogenphosphate [cytosol] + Donepezil Metabolite M12 [cytosol]
